Drug group: Venglustat
KEGG drug group DG03067

Members
* D11633  Venglustat (USAN/INN)
* D11634  Venglustat malate (JAN/USAN)
